Reaction: Ascorbate radical (MNXM1106980) + a reduced two electron carrier (MNXM36) = L-ascorbate (MNXM727871) + Acceptor (MNXM8975)
Not balanced or not checked.
Compounds:
- Ascorbate radical (MNXM1106980; seedM:cpd00766)
- a reduced two electron carrier (MNXM36; metacycM:Donor-H2), H4*, charge 0, SMILES [H][*]([H])([H])[H]
- L-ascorbate (MNXM727871; chebi:38290), C6H7O6, charge -1, SMILES O=C1O[C@H]([C@@H](O)CO)C([O-])=C1O
- Acceptor (MNXM8975; keggC:C00028)

The same reaction in each source database:
- ModelSEED: L-Ascorbate + H+ + Acceptor = Ascorbate radical + Donor-H2

Names: ascorbate oxidase; RXN-10981.c

Source identifiers: ModelSEED rxn21281
MetaNetX MNXR175878
